Pathway figure: Molecular mechanism through which high glucose (HG) concentration promotes proliferation and migration in colorectal cancer (CRC) cells
Paper: High Glucose Concentrations Negatively Regulate the IGF1R/Src/ERK Axis through the MicroRNA-9 in Colorectal Cancer. Ya-Chun Chen, et al. Cells. 2019 Apr;8(4):326. PMC6523516, Figure 7
Candidate Homo sapiens genes, from OCR of the figure and alias matching: IGF1R, SRC, CCNB1

Caption: Molecular mechanism through which high glucose (HG) concentration promotes proliferation and migration in colorectal cancer (CRC) cells. HG concentration activated pIGF1R and p-Src expression and increased downstream signaling by mediating the downregulation of miR-9 expression. Moreover, OSI-906 decreased the expression of the EMT protein N-cadherin and reduced the expression of the cell-cycle-regulated protein cyclin B1, as determined through Western blotting, but only cyclin B1 and E-cadherin were unchanged in SW620 cells (I). Similarly, PP1 decreased the expression of the EMT protein N-cadherin and reduced the expression of the cell-cycle-regulated protein cyclin B1, as determined through Western blotting (J), compared with the control group (dimethyl sulfoxide) cultured in HG-concentration medium. These data demonstrate that HG concentration promoted CRC cell proliferation, modulated EMT protein expression and morphology, and promoted cell migration and invasion ability through the IGF1R/Src/ERK pathway. In addition, miR-9-transfected cells expressed lower levels of p-IGF1R, cyclin B1, and N-cadherin, but E-cadherin was more upregulated compared with the negative control-transfected SW480 and SW620 cells, as determined through Western blotting. Thus, miR-9 is a tumor-suppressive microRNA that may regulate through the IGF1R/Src/ERK pathway the targeting of cyclin B1, N-cadherin, and E-cadherin in CRC cells in an HG-concentration environment (E).
